MNXR183892: reaction in the MetaNetX namespace

Reaction: H(+) + 3-Prime-Phosphate-Terminated-RNAs = Cyclic-Phosphate-Terminated-RNAs + H2O
Mass and charge balanced.

The same reaction in each source database:
- ModelSEED rxn41167: H2O + Cyclic-Phosphate-Terminated-RNAs = H+ + 3-Prime-Phosphate-Terminated-RNAs
